Tyrosinemia Type 3 (TYRO3)
Source: PathBank, through Pathway Commons. Organism: Homo sapiens.
Pathway Commons derived these pairs by rule from the database's reactions. Any PMIDs belong to those reactions, and may not test the pair.

Network:
- GOT1 catalyses a step that precedes the step catalysed by FARSA, FARSB; PAH [PMID 9450897, 10727395]; TAT [PMID 6128088, 7460273, 7999802, 27827456].
- GSTZ1 catalyses a step that precedes the step catalysed by FAH [PMID 1998338, 2195095, 5027618, 8364576, 9396740, 10373324 and 5 more].
- HGD catalyses a step that precedes the step catalysed by GSTZ1 [PMID 8782815, 9396740, 10373324, 10876237, 11327815, 12852784 and 4 more].
- HPD catalyses a step that precedes the step catalysed by HGD [PMID 3037254, 5487549, 8782815, 9728330, 10876237, 10942115 and 8 more].
- PAH catalyses a step that precedes the step catalysed by TAT [PMID 3298976, 6128088, 7999802, 8889590, 9642259, 16602095 and 2 more]; YARS1 [PMID 3298976, 8889590, 9642259, 14671330, 16429158].
- TAT catalyses a step that precedes the step catalysed by FARSA, FARSB, PAH, YARS1; GOT1 [PMID 6128088, 7460273, 7999802, 27827456]; HPD [PMID 3037254, 5487549, 6128088, 7999802, 9728330, 10942115 and 7 more].
- Each of water, 4-fumarylacetoacetic acid is consumed under control of FAH.
- dioxygen is consumed under control of HGD, HPD.
- 4-hydroxyphenylpyruvic acid is consumed under control of HPD, TAT.
- Each of L-glutamic acid, keto-phenylpyruvic acid, 2-oxoglutaric acid is consumed under control of GOT1, TAT.
- L-phenylalanine is consumed under control of FARSA, FARSB, GOT1, IL4I1, TAT; PAH [PMID 9450897, 10727395].
- L-tyrosine is consumed under control of IL4I1, YARS1; TAT [PMID 1973834].
- homogentisic acid is consumed under control of HGD.
- 4-maleylacetoacetic acid is consumed under control of GSTZ1.
- sapropterin is consumed under control of PAH.
- Each of water, 4-fumarylacetoacetic acid is used to produce acetoacetic acid, fumaric acid.
- dioxygen is used to produce 4-maleylacetoacetic acid, carbon dioxide, homogentisic acid.
- 4-hydroxyphenylpyruvic acid is used to produce 2-oxoglutaric acid, L-tyrosine, carbon dioxide, homogentisic acid.
- L-glutamic acid is used to produce 2-oxoglutaric acid, L-phenylalanine, L-tyrosine.
- L-phenylalanine is used to produce 4a-hydroxytetrahydrobiopterin [PMID 9450897, 10727395]; L-glutamic acid, ammonia, hydrogen peroxide, keto-phenylpyruvic acid; adenosine 5'-monophosphate [PMID 911815, 1874447, 1998498, 2176490, 2785919, 3170595 and 23 more]; L-tyrosine [PMID 3298976, 4074362, 9450897, 10727395].
- L-tyrosine is used to produce 4-hydroxyphenylpyruvic acid, L-glutamic acid, ammonia, hydrogen peroxide; adenosine 5'-monophosphate [PMID 911815, 1874447, 1998498, 2176490, 2785919, 3170595 and 23 more].
- keto-phenylpyruvic acid is used to produce 2-oxoglutaric acid, L-phenylalanine.
- 2-oxoglutaric acid is used to produce 4-hydroxyphenylpyruvic acid, L-glutamic acid, keto-phenylpyruvic acid.
- homogentisic acid is used to produce 4-maleylacetoacetic acid.
- 4-maleylacetoacetic acid is used to produce 4-fumarylacetoacetic acid.
- sapropterin is used to produce 4a-hydroxytetrahydrobiopterin, L-tyrosine.
- FAH controls production of acetoacetic acid, fumaric acid.
- Each of FARSA, FARSB, YARS1 controls production of adenosine 5'-monophosphate.
- GOT1 controls production of 2-oxoglutaric acid, L-glutamic acid, L-phenylalanine, keto-phenylpyruvic acid.
- GSTZ1 controls production of 4-fumarylacetoacetic acid.
- HGD controls production of 4-maleylacetoacetic acid.
- HPD controls production of carbon dioxide, homogentisic acid.
- IL4I1 controls production of 4-hydroxyphenylpyruvic acid, keto-phenylpyruvic acid; ammonia, hydrogen peroxide [PMID 17356132].
- PAH controls production of 4a-hydroxytetrahydrobiopterin [PMID 8889590, 9450897, 9642259, 10727395]; L-tyrosine [PMID 9450897, 10727395].
- TAT controls production of 2-oxoglutaric acid, 4-hydroxyphenylpyruvic acid, L-glutamic acid, L-phenylalanine, keto-phenylpyruvic acid; L-tyrosine [PMID 1973834].
- water reacts with 4-fumarylacetoacetic acid.
- dioxygen reacts with 4-hydroxyphenylpyruvic acid, homogentisic acid.
- 4-hydroxyphenylpyruvic acid reacts with L-glutamic acid.
- L-glutamic acid reacts with keto-phenylpyruvic acid.
- L-phenylalanine reacts with 2-oxoglutaric acid, sapropterin.
- L-tyrosine reacts with 2-oxoglutaric acid.
- Found in complexes with one another: FARSA, FARSB [PMID 14681455, 20223217].

Genes (11): FAH, FARSA, FARSB, GOT1, GSTZ1, HGD, HPD, IL4I1, PAH, TAT, YARS1
Small molecules (19): 2-oxoglutaric acid; 4-fumarylacetoacetic acid; 4-hydroxyphenylpyruvic acid; 4-maleylacetoacetic acid; 4a-hydroxytetrahydrobiopterin; L-glutamic acid; L-phenylalanine; L-tyrosine; acetoacetic acid; adenosine 5'-monophosphate; ammonia; carbon dioxide; dioxygen; fumaric acid; homogentisic acid; hydrogen peroxide; keto-phenylpyruvic acid; sapropterin; water